Ubiquinone biosynthesis in Clostridium acetobutylicum ATCC 824
Subsystem of OptFlux repository model iCAC490, a genome-scale metabolic model of Clostridium acetobutylicum ATCC 824. It holds 7 reactions and 3 genes.

1. chorismate hydroxymutase, EC 5.4.4.2
   Chorismate <=> Isochorismate  (cytoplasm)
   Genes: Unassigned

2. NaN, EC 2.5.1.64
   2-Oxoglutarate + H+ + Isochorismate => CO2 + Pyruvate + (1R,6R)-6-Hydroxy-2-succinylcyclohexa-2,4-diene-1-carboxylate  (cytoplasm)
   Genes: Unassigned

3. NaN, EC 4.2.1.-
   (1R,6R)-6-Hydroxy-2-succinylcyclohexa-2,4-diene-1-carboxylate => H2O + 2-Succinylbenzoate  (cytoplasm)
   Genes: CAC3571

4. O-Succinylbenzoate:CoA ligase (AMP-forming), EC 6.2.1.26
   ATP + CoA + 2-Succinylbenzoate <=> Diphosphate + AMP + 0.21 H+ + 2-Succinylbenzoyl-CoA  (cytoplasm)
   Genes: Unassigned

5. O-Succinylbenzoyl-CoA 1,4-dihydroxy-2-naphthoate-lyase, EC 4.1.3.36
   2-Succinylbenzoyl-CoA => CoA + 0.01 H+ + 1,4-Dihydroxy-2-naphthoate  (cytoplasm)
   Genes: Unassigned

6. NaN, EC 2.5.1.-
   0.63 H+ + 1,4-Dihydroxy-2-naphthoate + all-trans-Octaprenyl diphosphate => CO2 + Diphosphate + 2-Demethylmenaquinone  (cytoplasm)
   Genes: Unassigned

7. NaN, EC 2.1.1.-
   S-Adenosyl-L-methionine + 2-Demethylmenaquinone <=> S-Adenosyl-L-homocysteine + Menaquinone  (cytoplasm)
   Genes: CAC0523|CAC0700|CAC1284|CAC1435|CAC2132|CAC2784|CAC2885|CAC2986|CAC3154

Genes: Unassigned, CAC3571, CAC0523|CAC0700|CAC1284|CAC1435|CAC2132|CAC2784|CAC2885|CAC2986|CAC3154